MNXR99747: Alpha-(1,3)-fucosyltransferase

Reaction: GDP (MNXM1103285) + Lacto-N-fucopentaosyl III ceramide (MNXM8833) = GDP-L-fucose (MNXM1364175) + Lactoneotetraosylceramide (MNXM6313)
Not balanced or not checked.

The same reaction in each source database:
- BiGG FUT91g (Alpha-(1,3)-fucosyltransferase): GDP C10H12N5O11P2 + H+ + Lacto-N-fucopentaosyl III ceramide = Lactoneotetraosylceramide + GDP-L-fucose
